iAF1260b: Murein Biosynthesis
Organism: Escherichia coli str. K-12 substr. MG1655
15 reactions and 9 genes.
The model file names no subsystems; reactions are grouped by the subsystem or pathway that their identifiers have in BiGG, VMH, KEGG or MetaCyc, so a group may be only a fragment of its pathway.

1. Murein polymerizing transglycosylase (MPTG)
   2 Undecaprenyl-diphospho-N-acetylmuramoyl-(N-acetylglucosamine)-L-ala-D-glu-meso-2,6-diaminopimeloyl-D-ala-D-ala [cytosol] => 2 H+ [cytosol] + Two linked disacharide pentapeptide murein units (uncrosslinked, middle of chain) [periplasm] + 2 Undecaprenyl diphosphate [cytosol]
   Genes: mrcB [b0149] or pbpC [b2519] or mrcA [b3396]
   MetaNetX MNXR143249

2. Murein crosslinking transpeptidase 1A:(A2pm->D-ala) (periplasm) (MCTP1App)
   Two linked disacharide pentapeptide murein units (uncrosslinked, middle of chain) => D-Alanine + Two disacharide linked murein units, pentapeptide crosslinked tetrapeptide (A2pm->D-ala) (middle of chain)  (periplasm)
   Genes: mrdA [b0635] or mrcA [b3396] or mrcB [b0149] or ftsI [b0084]
   MetaNetX MNXR101426

3. Murein D,D-carboxypeptidase (murein5px4p) (periplasm) (MDDCP1pp), EC 3.4.16.4
   H2O + Two disacharide linked murein units, pentapeptide crosslinked tetrapeptide (A2pm->D-ala) (middle of chain) => D-Alanine + Two disacharide linked murein units, tetrapeptide corsslinked tetrapeptide (A2pm->D-ala) (middle of chain)  (periplasm)
   Genes: dacB [b3182] or dacA [b0632] or dacD [b2010] or dacC [b0839]
   MetaNetX MNXR143206

4. Murein L,D-carboxypeptidase (murein5px4p) (periplasm) (MLDCP1App), EC 3.4.17.13
   H2O + Two disacharide linked murein units, pentapeptide crosslinked tetrapeptide (A2pm->D-ala) (middle of chain) => D-Alanyl-D-alanine + Two disacharide linked murein units, tripeptide crosslinked tetrapeptide (A2pm->D-ala) (middle of chain)  (periplasm)
   MetaNetX MNXR143237

5. Murein crosslinking transpeptidase 1B:(A2pm->A2pm) (periplasm) (MCTP1Bpp)
   Two linked disacharide pentapeptide murein units (uncrosslinked, middle of chain) => D-Alanyl-D-alanine + Two disacharide linked murein units, pentapeptide corsslinked tripeptide (A2pm->A2pm) (middle of chain)  (periplasm)
   Genes: mrcB [b0149] or mrcA [b3396]
   MetaNetX MNXR143204

6. Murein L,D-carboxypeptidase (murein5px3p) (periplasm) (MLDCP3App), EC 3.4.17.13
   H2O + Two disacharide linked murein units, pentapeptide corsslinked tripeptide (A2pm->A2pm) (middle of chain) => D-Alanyl-D-alanine + Two disacharide linked murein units, tripeptide crosslinked tripeptide (A2pm->A2pm) (middle of chain)  (periplasm)
   MetaNetX MNXR143241

7. Murein D,D-carboxypeptidase (murein5p5p) (periplasm) (MDDCP3pp), EC 3.4.16.4
   H2O + Two linked disacharide pentapeptide murein units (uncrosslinked, middle of chain) => D-Alanine + Two linked disacharide pentapeptide and tetrapeptide murein units (uncrosslinked, middle of chain)  (periplasm)
   Genes: dacB [b3182] or dacA [b0632] or dacC [b0839] or dacD [b2010]
   MetaNetX MNXR101431

8. Murein D,D-carboxypeptidase (murein5p4p) (periplasm) (MDDCP4pp), EC 3.4.16.4
   H2O + Two linked disacharide pentapeptide and tetrapeptide murein units (uncrosslinked, middle of chain) => D-Alanine + Two linked disacharide tetrapeptide murein units (uncrosslinked, middle of chain)  (periplasm)
   Genes: dacA [b0632] or dacD [b2010] or dacC [b0839] or dacB [b3182]
   MetaNetX MNXR143208

9. Murein L,D-carboxypeptidase (murein4p4p) (periplasm) (MLDCP1Bpp), EC 3.4.17.13
   H2O + Two linked disacharide tetrapeptide murein units (uncrosslinked, middle of chain) => D-Alanine + Two linked disacharide tetrapeptide and tripeptide murein units (uncrosslinked, middle of chain)  (periplasm)
   MetaNetX MNXR143238

10. Murein L,D-carboxypeptidase (murein4p3p) (periplasm) (MLDCP2Bpp), EC 3.4.17.13
   H2O + Two linked disacharide tetrapeptide and tripeptide murein units (uncrosslinked, middle of chain) => D-Alanine + Two linked disacharide tripeptide murein units (uncrosslinked, middle of chain)  (periplasm)
   MetaNetX MNXR143240

11. Murein polymerizing transglycosylase 2 (three linked units) (MPTG2)
   Two linked disacharide pentapeptide murein units (uncrosslinked, middle of chain) [periplasm] + Undecaprenyl-diphospho-N-acetylmuramoyl-(N-acetylglucosamine)-L-ala-D-glu-meso-2,6-diaminopimeloyl-D-ala-D-ala [cytosol] => H+ [cytosol] + Three linked disacharide pentapeptide murein units (uncrosslinked, middle of chain) [periplasm] + Undecaprenyl diphosphate [cytosol]
   Genes: mrcA [b3396] or mrcB [b0149] or pbpC [b2519]
   MetaNetX MNXR143250

12. Murein crosslinking transpeptidase 1A:(A2pm->D-ala) (periplasm) (MCTP2App)
   Three linked disacharide pentapeptide murein units (uncrosslinked, middle of chain) => 2 D-Alanine + Three disacharide linked murein units (pentapeptide crosslinked tetrapeptide (A2pm->D-ala) tetrapeptide corsslinked tetrapeptide (A2pm->D-ala)) (middle of chain)  (periplasm)
   Genes: ftsI [b0084] or mrcB [b0149] or mrcA [b3396] or mrdA [b0635]
   MetaNetX MNXR143205

13. Murein D,D-carboxypeptidase (murein5px4px4p) (periplasm) (MDDCP2pp), EC 3.4.16.4
   H2O + Three disacharide linked murein units (pentapeptide crosslinked tetrapeptide (A2pm->D-ala) tetrapeptide corsslinked tetrapeptide (A2pm->D-ala)) (middle of chain) => D-Alanine + Three disacharide linked murein units (tetrapeptide crosslinked tetrapeptide (A2pm->D-ala) & tetrapeptide corsslinked tetrapeptide (A2pm->D-ala)) (middle of chain)  (periplasm)
   Genes: dacB [b3182] or dacA [b0632] or dacD [b2010] or dacC [b0839]
   MetaNetX MNXR143207

14. Murein L,D-carboxypeptidase (murein5p5p) (periplasm) (MLDCP2App), EC 3.4.17.13
   H2O + Two linked disacharide pentapeptide murein units (uncrosslinked, middle of chain) => D-Alanyl-D-alanine + Two linked disacharide pentapeptide and tripeptide murein units (uncrosslinked, middle of chain)  (periplasm)
   MetaNetX MNXR143239

15. Murein D,D-carboxypeptidase (murein5p3p) (periplasm) (MDDCP5pp), EC 3.4.16.4
   H2O + Two linked disacharide pentapeptide and tripeptide murein units (uncrosslinked, middle of chain) => D-Alanine + Two linked disacharide tetrapeptide and tripeptide murein units (uncrosslinked, middle of chain)  (periplasm)
   Genes: dacB [b3182] or dacD [b2010] or dacC [b0839] or dacA [b0632]
   MetaNetX MNXR143209